Penciclovir sodium (USAN)
KEGG drug D02124

Properties:
  Formula: C10H14N5O3. Na
  Exact mass: 275.0994
  Mol weight: 275.24

Efficacy:
  Antiviral, DNA polymerase inhibitor

Targets:
  Herpesvirus DNA polymerase

Pathways of the targets:
  Viral replication (ko03240)

Class:
  Antiviral
  DG02840  Anti-herpesvirus agent

Classification:
  Anatomical Therapeutic Chemical (ATC) classification > D DERMATOLOGICALS > D06 ANTIBIOTICS AND CHEMOTHERAPEUTICS FOR DERMATOLOGICAL USE > D06B CHEMOTHERAPEUTICS FOR TOPICAL USE > D06BB Antivirals > D06BB06 Penciclovir
  Anatomical Therapeutic Chemical (ATC) classification > J ANTIINFECTIVES FOR SYSTEMIC USE > J05 ANTIVIRALS FOR SYSTEMIC USE > J05A DIRECT ACTING ANTIVIRALS > J05AB Nucleosides and nucleotides excl. reverse transcriptase inhibitors > J05AB13 Penciclovir
  Drug groups > Antiviral > DG02840  Anti-herpesvirus agent > DG00408  Penciclovir
  Antimicrobials > Antivirals > Genome replication inhibitor > Herpesvirus DNA polymerase inhibitor

Comment:
  ATC code: D06BB06 J05AB13
  Chemical structure group: DG00408
  Product (DG00408): D05407<US>

Cross-references:
  CAS: 97845-62-0
  PubChem: 7849185
  LigandBox: D02124
